Organism: Novosphingobium aromaticivorans (strain ATCC 700278 / DSM 12444 / CCUG 56034 / CIP 105152 / NBRC 16084 / F199)

Member: D-mannonate dehydratase, gene manD (Saro_3675), UniProt A4XF23, EC 4.2.1.8
  D-mannonate = 2-dehydro-3-deoxy-D-gluconate + H2O [RHEA:20097] PMID:17944491, PMID:24697546
  Cofactors: Mg(2+)
  Function: Catalyzes the dehydration of D-mannonate. Has no detectable activity with a panel of 70 other acid sugars (in vitro).

Pathway: pentose and glucuronate interconversion (carbohydrate metabolism) in Novosphingobium aromaticivorans (strain ATCC 700278 / DSM 12444 / CCUG 56034 / CIP 105152 / NBRC 16084 / F199).
